SynGO synapse annotation of Daam1
GO-CAM causal activity model. Organism: Rattus norvegicus.
Rationale: Fig. 2A shows the colocalization of Daam1 with the presynaptic marker SV2 and Fig. 2B the colocalization with the postsynaptic marker PSD-95. A clear assignment to the pre- or postsynaptic side is not possible.. Experimental description: "To further evaluate the localization of Daam1 in neurons, we performed immunostainings on dissociated hippocampal cultures from rat brain.", p. 65 "Daam1 antibodies were generated by immunizing rabbits using a glutathione S-transferase-Daam1 peptide corresponding to amino acids 902-1078 of human Daam1 [9], a region with 95% sequence identity to the predicted sequence of the murine ortholog mDaam1. The Daam1 antibody recognized a protein of approximately 115-120 kDa in a western blot analysis of mouse brain proteins (Fig. 1A), which is in close agreement with the predicted size of 123 kDa for mDaam1 and similar in size to a myc-tagged Daam1 cDNA expressed by transfected HEK293T cells (Fig. 1A)."

Annotated activities:
1. activity of Daam1 [cell-based assay, confocal microscopy, immunodetection assay: PMID 18832009]
   occurs in: synapse (part of glutamatergic synapse (part of hippocampal formation)) [PMID 18832009]

Gene products: Daam1